Organism: Saccharomyces cerevisiae S288C

Reactions:
TG(14:0/16:0/20:0) + water => hydron + Fatty Acid + DG(14:0/20:0/0:0)
TG(14:0/18:0/18:0) + water => hydron + Fatty Acid + DG(14:0/18:0/0:0)
TG(15:0/15:0/20:0) + water => hydron + Fatty Acid + DG(15:0/20:0/0:0)
TG(16:0/16:0/18:0) + water => hydron + Fatty Acid + DG(16:0/18:0/0:0)
TG(10:0/12:0/29:0) + water => hydron + Fatty Acid + DG(10:0/12:0/0:0)
TG(10:0/14:0/27:0) + water => hydron + Fatty Acid + DG(10:0/14:0/0:0)
TG(10:0/15:0/26:0) + water => hydron + Fatty Acid + DG(10:0/26:0/0:0)
TG(10:0/16:0/25:0) + water => hydron + Fatty Acid + DG(10:0/25:0/0:0)
TG(12:0/12:0/27:0) + water => hydron + Fatty Acid + DG(12:0/12:0/0:0)
TG(12:0/14:0/25:0) + water => hydron + Fatty Acid + DG(12:0/14:0/0:0)
TG(12:0/15:0/24:0) + water => hydron + Fatty Acid + DG(12:0/24:0/0:0)
TG(14:0/15:0/22:0) + water => hydron + Fatty Acid + DG(14:0/22:0/0:0)
TG(15:0/16:0/20:0) + water => hydron + Fatty Acid + DG(15:0/20:0/0:0)
TG(15:0/18:0/18:0) + water => hydron + Fatty Acid + DG(15:0/18:0/0:0)
TG(10:0/12:0/30:0) + water => hydron + Fatty Acid + DG(10:0/30:0/0:0)
TG(10:0/14:0/28:0) + water => hydron + Fatty Acid + DG(10:0/28:0/0:0)
TG(10:0/15:0/27:0) + water => hydron + Fatty Acid + DG(10:0/15:0/0:0)
TG(10:0/16:0/26:0) + water => hydron + Fatty Acid + DG(10:0/26:0/0:0)
TG(10:0/18:0/24:0) + water => hydron + Fatty Acid + DG(10:0/24:0/0:0)
TG(10:0/20:0/22:0) + water => hydron + Fatty Acid + DG(10:0/22:0/0:0)
TG(12:0/12:0/28:0) + water => hydron + Fatty Acid + DG(12:0/28:0/0:0)
TG(12:0/14:0/26:0) + water => hydron + Fatty Acid + DG(12:0/26:0/0:0)
TG(12:0/15:0/25:0) + water => hydron + Fatty Acid + DG(12:0/15:0/0:0)
TG(12:0/16:0/24:0) + water => hydron + Fatty Acid + DG(12:0/24:0/0:0)
TG(12:0/18:0/22:0) + water => hydron + Fatty Acid + DG(12:0/22:0/0:0)
TG(12:0/20:0/20:0) + water => hydron + Fatty Acid + DG(12:0/20:0/0:0)
TG(14:0/14:0/24:0) + water => hydron + Fatty Acid + DG(14:0/24:0/0:0)
TG(14:0/16:0/22:0) + water => hydron + Fatty Acid + DG(14:0/22:0/0:0)
TG(14:0/18:0/20:0) + water => hydron + Fatty Acid + DG(14:0/20:0/0:0)
TG(15:0/15:0/22:0) + water => hydron + Fatty Acid + DG(15:0/22:0/0:0)
TG(16:0/16:0/20:0) + water => hydron + Fatty Acid + DG(16:0/20:0/0:0)
TG(16:0/18:0/18:0) + water => hydron + Fatty Acid + DG(16:0/18:0/0:0)
TG(10:0/14:0/29:0) + water => hydron + Fatty Acid + DG(10:0/14:0/0:0)
TG(10:0/15:0/28:0) + water => hydron + Fatty Acid + DG(10:0/28:0/0:0)
TG(10:0/16:0/27:0) + water => hydron + Fatty Acid + DG(10:0/16:0/0:0)
TG(10:0/18:0/25:0) + water => hydron + Fatty Acid + DG(10:0/25:0/0:0)
TG(12:0/12:0/29:0) + water => hydron + Fatty Acid + DG(12:0/12:0/0:0)
TG(12:0/14:0/27:0) + water => hydron + Fatty Acid + DG(12:0/14:0/0:0)
TG(12:0/15:0/26:0) + water => hydron + Fatty Acid + DG(12:0/26:0/0:0)
TG(12:0/16:0/25:0) + water => hydron + Fatty Acid + DG(12:0/16:0/0:0)
TG(14:0/14:0/25:0) + water => hydron + Fatty Acid + DG(14:0/14:0/0:0)
TG(14:0/15:0/24:0) + water => hydron + Fatty Acid + DG(14:0/24:0/0:0)
TG(15:0/16:0/22:0) + water => hydron + Fatty Acid + DG(15:0/22:0/0:0)
TG(15:0/18:0/20:0) + water => hydron + Fatty Acid + DG(15:0/20:0/0:0)
TG(10:0/14:0/30:0) + water => hydron + Fatty Acid + DG(10:0/30:0/0:0)
TG(10:0/15:0/29:0) + water => hydron + Fatty Acid + DG(10:0/15:0/0:0)
TG(10:0/16:0/28:0) + water => hydron + Fatty Acid + DG(10:0/28:0/0:0)
TG(10:0/18:0/26:0) + water => hydron + Fatty Acid + DG(10:0/26:0/0:0)
TG(10:0/20:0/24:0) + water => hydron + Fatty Acid + DG(10:0/24:0/0:0)
TG(10:0/22:0/22:0) + water => hydron + Fatty Acid + DG(10:0/22:0/0:0)
TG(12:0/12:0/30:0) + water => hydron + Fatty Acid + DG(12:0/30:0/0:0)
TG(12:0/14:0/28:0) + water => hydron + Fatty Acid + DG(12:0/28:0/0:0)
TG(12:0/15:0/27:0) + water => hydron + Fatty Acid + DG(12:0/15:0/0:0)
TG(12:0/16:0/26:0) + water => hydron + Fatty Acid + DG(12:0/26:0/0:0)
TG(12:0/18:0/24:0) + water => hydron + Fatty Acid + DG(12:0/24:0/0:0)
TG(12:0/20:0/22:0) + water => hydron + Fatty Acid + DG(12:0/22:0/0:0)
TG(14:0/14:0/26:0) + water => hydron + Fatty Acid + DG(14:0/26:0/0:0)
TG(14:0/15:0/25:0) + water => hydron + Fatty Acid + DG(14:0/15:0/0:0)
TG(14:0/16:0/24:0) + water => hydron + Fatty Acid + DG(14:0/24:0/0:0)
TG(14:0/18:0/22:0) + water => hydron + Fatty Acid + DG(14:0/22:0/0:0)
TG(14:0/20:0/20:0) + water => hydron + Fatty Acid + DG(14:0/20:0/0:0)
TG(15:0/15:0/24:0) + water => hydron + Fatty Acid + DG(15:0/24:0/0:0)
TG(16:0/16:0/22:0) + water => hydron + Fatty Acid + DG(16:0/22:0/0:0)
TG(16:0/18:0/20:0) + water => hydron + Fatty Acid + DG(16:0/20:0/0:0)
TG(18:0/18:0/18:0) + water => hydron + Fatty Acid + DG(18:0/18:0/0:0)
TG(10:0/15:0/30:0) + water => hydron + Fatty Acid + DG(10:0/30:0/0:0)
TG(10:0/16:0/29:0) + water => hydron + Fatty Acid + DG(10:0/16:0/0:0)
TG(10:0/18:0/27:0) + water => hydron + Fatty Acid + DG(10:0/18:0/0:0)
TG(10:0/20:0/25:0) + water => hydron + Fatty Acid + DG(10:0/25:0/0:0)
TG(12:0/14:0/29:0) + water => hydron + Fatty Acid + DG(12:0/14:0/0:0)
TG(12:0/15:0/28:0) + water => hydron + Fatty Acid + DG(12:0/28:0/0:0)
TG(12:0/16:0/27:0) + water => hydron + Fatty Acid + DG(12:0/16:0/0:0)
TG(12:0/18:0/25:0) + water => hydron + Fatty Acid + DG(12:0/18:0/0:0)
TG(14:0/14:0/27:0) + water => hydron + Fatty Acid + DG(14:0/14:0/0:0)
TG(14:0/15:0/26:0) + water => hydron + Fatty Acid + DG(14:0/26:0/0:0)
TG(14:0/16:0/25:0) + water => hydron + Fatty Acid + DG(14:0/16:0/0:0)
TG(15:0/15:0/25:0) + water => hydron + Fatty Acid + DG(15:0/25:0/0:0)
TG(15:0/16:0/24:0) + water => hydron + Fatty Acid + DG(15:0/24:0/0:0)
TG(15:0/18:0/22:0) + water => hydron + Fatty Acid + DG(15:0/22:0/0:0)
TG(15:0/20:0/20:0) + water => hydron + Fatty Acid + DG(15:0/20:0/0:0)
TG(10:0/16:0/30:0) + water => hydron + Fatty Acid + DG(10:0/30:0/0:0)
TG(10:0/18:0/28:0) + water => hydron + Fatty Acid + DG(10:0/28:0/0:0)
TG(10:0/20:0/26:0) + water => hydron + Fatty Acid + DG(10:0/26:0/0:0)
TG(10:0/22:0/24:0) + water => hydron + Fatty Acid + DG(10:0/24:0/0:0)
TG(12:0/14:0/30:0) + water => hydron + Fatty Acid + DG(12:0/30:0/0:0)
TG(12:0/15:0/29:0) + water => hydron + Fatty Acid + DG(12:0/15:0/0:0)
TG(12:0/16:0/28:0) + water => hydron + Fatty Acid + DG(12:0/28:0/0:0)
TG(12:0/18:0/26:0) + water => hydron + Fatty Acid + DG(12:0/26:0/0:0)
TG(12:0/20:0/24:0) + water => hydron + Fatty Acid + DG(12:0/24:0/0:0)
TG(12:0/22:0/22:0) + water => hydron + Fatty Acid + DG(12:0/22:0/0:0)
TG(14:0/14:0/28:0) + water => hydron + Fatty Acid + DG(14:0/28:0/0:0)
TG(14:0/15:0/27:0) + water => hydron + Fatty Acid + DG(14:0/15:0/0:0)
TG(14:0/16:0/26:0) + water => hydron + Fatty Acid + DG(14:0/26:0/0:0)
TG(14:0/18:0/24:0) + water => hydron + Fatty Acid + DG(14:0/24:0/0:0)
TG(14:0/20:0/22:0) + water => hydron + Fatty Acid + DG(14:0/22:0/0:0)
TG(15:0/15:0/26:0) + water => hydron + Fatty Acid + DG(15:0/26:0/0:0)
TG(15:0/16:0/25:0) + water => hydron + Fatty Acid + DG(15:0/25:0/0:0)
TG(16:0/16:0/24:0) + water => hydron + Fatty Acid + DG(16:0/24:0/0:0)
TG(16:0/18:0/22:0) + water => hydron + Fatty Acid + DG(16:0/22:0/0:0)
TG(16:0/20:0/20:0) + water => hydron + Fatty Acid + DG(16:0/20:0/0:0)
TG(18:0/18:0/20:0) + water => hydron + Fatty Acid + DG(18:0/20:0/0:0)
TG(10:0/18:0/29:0) + water => hydron + Fatty Acid + DG(10:0/18:0/0:0)
TG(10:0/20:0/27:0) + water => hydron + Fatty Acid + DG(10:0/20:0/0:0)
TG(10:0/22:0/25:0) + water => hydron + Fatty Acid + DG(10:0/25:0/0:0)
TG(12:0/15:0/30:0) + water => hydron + Fatty Acid + DG(12:0/30:0/0:0)
TG(12:0/16:0/29:0) + water => hydron + Fatty Acid + DG(12:0/16:0/0:0)
TG(12:0/18:0/27:0) + water => hydron + Fatty Acid + DG(12:0/18:0/0:0)
TG(12:0/20:0/25:0) + water => hydron + Fatty Acid + DG(12:0/20:0/0:0)
TG(14:0/14:0/29:0) + water => hydron + Fatty Acid + DG(14:0/14:0/0:0)
TG(14:0/15:0/28:0) + water => hydron + Fatty Acid + DG(14:0/28:0/0:0)
TG(14:0/16:0/27:0) + water => hydron + Fatty Acid + DG(14:0/16:0/0:0)
TG(14:0/18:0/25:0) + water => hydron + Fatty Acid + DG(14:0/18:0/0:0)
TG(15:0/15:0/27:0) + water => hydron + Fatty Acid + DG(15:0/27:0/0:0)
TG(15:0/16:0/26:0) + water => hydron + Fatty Acid + DG(15:0/26:0/0:0)
TG(15:0/18:0/24:0) + water => hydron + Fatty Acid + DG(15:0/24:0/0:0)
TG(15:0/20:0/22:0) + water => hydron + Fatty Acid + DG(15:0/22:0/0:0)
TG(16:0/16:0/25:0) + water => hydron + Fatty Acid + DG(16:0/25:0/0:0)

Pathways:
Steroid biosynthesis (PW002482); Triacylglycerol metabolism (PW002695); Triacylglycerol metabolism TG(10:0/10:0/10:0) (PW007514); Triacylglycerol metabolism TG(10:0/10:0/12:0) (PW007575); Triacylglycerol metabolism TG(10:0/10:0/14:0) (PW007576); Steroid biosynthesis (ec00100)

Metabolites:
Palmitic acid; ergosterol; 24-methylidene-5alpha-cholest-8-en-3beta-ol; zymosterol; TG(16:0/16:0/16:0); Trimyristin; hydron; water; TG(18:0/18:0/18:0); DG(16:0/16:0/0:0); TG(12:0/12:0/18:1(9Z)); TG(12:0/14:0/16:0); TG(12:0/14:0/16:1(9Z)); TG(12:0/14:1(9Z)/16:1(9Z)); TG(12:0/16:0/16:0); TG(12:0/16:0/16:1(9Z)); TG(12:0/16:0/18:1(9Z)); TG(12:0/16:1(9Z)/16:1(9Z)); TG(12:0/16:1(9Z)/18:1(9Z)); TG(14:0/16:0/16:0); TG(14:0/16:0/16:1(9Z)); TG(14:0/16:1(9Z)/16:1(9Z)); TG(16:0/16:0/18:0); DG(14:0/14:0/0:0); TG(10:0/10:0/10:0); TG(10:0/10:0/12:0); TG(10:0/10:0/14:0); TG(10:0/12:0/12:0); TG(10:0/10:0/14:1(9Z)); TG(10:0/10:0/16:0); TG(10:0/12:0/14:0); TG(12:0/12:0/12:0); TG(10:0/10:0/16:1(9Z)); TG(10:0/12:0/14:1(9Z)); TG(10:0/10:0/18:0); TG(10:0/12:0/16:0); TG(10:0/14:0/14:0); TG(12:0/12:0/14:0); TG(10:0/10:0/18:1(9Z)); TG(10:0/12:0/16:1(9Z)); TG(10:0/14:0/14:1(9Z)); TG(12:0/12:0/14:1(9Z)); TG(10:0/10:0/20:0); TG(10:0/12:0/18:0); TG(10:0/14:0/16:0); TG(10:0/15:0/15:0); TG(12:0/12:0/16:0); TG(12:0/14:0/14:0); TG(10:0/10:0/20:1(13Z)); TG(10:0/12:0/18:1(9Z)); TG(10:0/14:0/16:1(9Z)); TG(10:0/14:1(9Z)/16:0); TG(10:0/15:0/15:1(9Z)); TG(12:0/12:0/16:1(9Z)); TG(12:0/14:0/14:1(9Z)); TG(10:0/14:1(9Z)/16:1(9Z)); TG(10:0/15:1(9Z)/15:1(9Z)); TG(12:0/14:1(9Z)/14:1(9Z)); TG(10:0/10:0/22:0); TG(10:0/12:0/20:0); TG(10:0/14:0/18:0); TG(10:0/16:0/16:0); TG(12:0/12:0/18:0); TG(12:0/15:0/15:0); TG(10:0/10:0/22:1(13Z)); TG(10:0/12:0/20:1(13Z)); TG(10:0/14:0/18:1(9Z)); TG(10:0/14:1(9Z)/18:0); TG(10:0/16:0/16:1(9Z)); TG(12:0/14:1(9Z)/16:0); TG(12:0/15:0/15:1(9Z)); TG(14:0/14:0/14:1(9Z)); TG(10:0/14:1(9Z)/18:1(9Z)); TG(10:0/16:1(9Z)/16:1(9Z)); TG(12:0/15:1(9Z)/15:1(9Z)); TG(14:0/14:1(9Z)/14:1(9Z)); TG(14:1(9Z)/14:1(9Z)/14:1(9Z)); TG(10:0/15:0/18:0); TG(12:0/15:0/16:0); TG(14:0/14:0/15:0); TG(10:0/10:0/23:1(9Z)); TG(10:0/15:0/18:1(9Z)); TG(10:0/15:1(9Z)/18:0); TG(12:0/15:0/16:1(9Z)); TG(12:0/15:1(9Z)/16:0); TG(14:0/14:0/15:1(9Z)); TG(14:0/14:1(9Z)/15:0); TG(10:0/15:1(9Z)/18:1(9Z)); TG(12:0/15:1(9Z)/16:1(9Z)); TG(14:0/14:1(9Z)/15:1(9Z)); TG(14:1(9Z)/14:1(9Z)/15:0); TG(10:0/10:0/24:0); TG(10:0/12:0/22:0); TG(10:0/14:0/20:0); TG(10:0/16:0/18:0); TG(12:0/12:0/20:0); TG(12:0/14:0/18:0); TG(14:0/14:0/16:0); TG(14:0/15:0/15:0); TG(10:0/10:0/24:1(15Z)); TG(10:0/12:0/22:1(13Z)); TG(10:0/14:0/20:1(13Z)); TG(10:0/14:1(9Z)/20:0); TG(10:0/16:0/18:1(9Z)); TG(10:0/16:1(9Z)/18:0); TG(12:0/12:0/20:1(13Z)); TG(12:0/14:0/18:1(9Z)); TG(12:0/14:1(9Z)/18:0); TG(14:0/14:0/16:1(9Z)); TG(14:0/14:1(9Z)/16:0); TG(14:0/15:0/15:1(9Z)); TG(14:1(9Z)/15:0/15:0); TG(10:0/14:1(9Z)/20:1(13Z)); TG(10:0/16:1(9Z)/18:1(9Z)); TG(12:0/14:1(9Z)/18:1(9Z)); TG(14:0/14:1(9Z)/16:1(9Z)); TG(14:0/15:1(9Z)/15:1(9Z)); TG(14:1(9Z)/14:1(9Z)/16:0); TG(14:1(9Z)/15:0/15:1(9Z)); TG(10:0/10:0/25:0); TG(10:0/15:0/20:0); TG(12:0/15:0/18:0); TG(14:0/15:0/16:0); TG(15:0/15:0/15:0); TG(10:0/10:0/25:1(15Z)); TG(10:0/12:0/23:1(9Z)); TG(10:0/15:0/20:1(13Z)); TG(10:0/15:1(9Z)/20:0); TG(12:0/15:0/18:1(9Z)); TG(12:0/15:1(9Z)/18:0); TG(14:0/15:0/16:1(9Z)); TG(14:0/15:1(9Z)/16:0); TG(14:1(9Z)/15:0/16:0); TG(15:0/15:0/15:1(9Z)); TG(10:0/15:1(9Z)/20:1(13Z)); TG(12:0/15:1(9Z)/18:1(9Z)); TG(14:0/15:1(9Z)/16:1(9Z)); TG(14:1(9Z)/15:0/16:1(9Z)); TG(14:1(9Z)/15:1(9Z)/16:0); TG(15:0/15:1(9Z)/15:1(9Z)); TG(14:1(9Z)/15:1(9Z)/16:1(9Z)); TG(15:1(9Z)/15:1(9Z)/15:1(9Z)); TG(10:0/10:0/26:0); TG(10:0/12:0/24:0); TG(10:0/14:0/22:0); TG(10:0/16:0/20:0); TG(10:0/18:0/18:0); TG(12:0/12:0/22:0); TG(12:0/14:0/20:0); TG(12:0/16:0/18:0); TG(14:0/14:0/18:0); TG(15:0/15:0/16:0); TG(10:0/10:0/26:1(5Z)); TG(10:0/12:0/24:1(15Z)); TG(10:0/14:0/22:1(13Z)); TG(10:0/14:1(9Z)/22:0); TG(10:0/16:0/20:1(13Z)); TG(10:0/16:1(9Z)/20:0); TG(10:0/18:0/18:1(9Z)); TG(12:0/12:0/22:1(13Z)); TG(12:0/14:0/20:1(13Z)); TG(12:0/14:1(9Z)/20:0); TG(12:0/16:1(9Z)/18:0); TG(14:0/14:0/18:1(9Z)); TG(14:0/14:1(9Z)/18:0); TG(14:1(9Z)/16:0/16:0); TG(15:0/15:0/16:1(9Z)); TG(15:0/15:1(9Z)/16:0); TG(10:0/14:1(9Z)/22:1(13Z)); TG(10:0/16:1(9Z)/20:1(13Z)); TG(10:0/18:1(9Z)/18:1(9Z)); TG(12:0/14:1(9Z)/20:1(13Z)); TG(14:0/14:1(9Z)/18:1(9Z)); TG(14:1(9Z)/14:1(9Z)/18:0); TG(14:1(9Z)/16:0/16:1(9Z)); TG(15:0/15:1(9Z)/16:1(9Z)); TG(15:1(9Z)/15:1(9Z)/16:0); TG(10:0/10:0/27:0); TG(10:0/12:0/25:0); TG(10:0/15:0/22:0); TG(12:0/15:0/20:0); TG(14:0/15:0/18:0); TG(15:0/16:0/16:0); TG(10:0/10:0/28:0); TG(10:0/12:0/26:0); TG(10:0/14:0/24:0); TG(10:0/16:0/22:0); TG(10:0/18:0/20:0); TG(12:0/12:0/24:0); TG(12:0/14:0/22:0); TG(12:0/16:0/20:0); TG(12:0/18:0/18:0); TG(14:0/14:0/20:0); TG(14:0/16:0/18:0); TG(15:0/15:0/18:0); TG(10:0/10:0/29:0); TG(10:0/12:0/27:0); TG(10:0/14:0/25:0); TG(10:0/15:0/24:0); TG(12:0/12:0/25:0); TG(12:0/15:0/22:0); TG(14:0/15:0/20:0); TG(15:0/16:0/18:0); TG(10:0/10:0/30:0); TG(10:0/12:0/28:0); TG(10:0/14:0/26:0); TG(10:0/15:0/25:0); TG(10:0/16:0/24:0); TG(10:0/18:0/22:0); TG(10:0/20:0/20:0); TG(12:0/12:0/26:0); TG(12:0/14:0/24:0); TG(12:0/16:0/22:0); TG(12:0/18:0/20:0); TG(14:0/14:0/22:0); TG(14:0/16:0/20:0); TG(14:0/18:0/18:0); TG(15:0/15:0/20:0); TG(10:0/12:0/29:0); TG(10:0/14:0/27:0); TG(10:0/15:0/26:0); TG(10:0/16:0/25:0); TG(12:0/12:0/27:0); TG(12:0/14:0/25:0); TG(12:0/15:0/24:0); TG(14:0/15:0/22:0); TG(15:0/16:0/20:0); TG(15:0/18:0/18:0); TG(10:0/12:0/30:0); TG(10:0/14:0/28:0); TG(10:0/15:0/27:0); TG(10:0/16:0/26:0); TG(10:0/18:0/24:0); TG(10:0/20:0/22:0); TG(12:0/12:0/28:0); TG(12:0/14:0/26:0); TG(12:0/15:0/25:0); TG(12:0/16:0/24:0); TG(12:0/18:0/22:0); TG(12:0/20:0/20:0); TG(14:0/14:0/24:0); TG(14:0/16:0/22:0); TG(14:0/18:0/20:0); TG(15:0/15:0/22:0); TG(16:0/16:0/20:0); TG(16:0/18:0/18:0); TG(10:0/14:0/29:0); TG(10:0/15:0/28:0); TG(10:0/16:0/27:0); TG(10:0/18:0/25:0); TG(12:0/12:0/29:0); TG(12:0/14:0/27:0); TG(12:0/15:0/26:0); TG(12:0/16:0/25:0); TG(14:0/14:0/25:0); TG(14:0/15:0/24:0); TG(15:0/16:0/22:0); TG(15:0/18:0/20:0); TG(10:0/14:0/30:0); TG(10:0/15:0/29:0); TG(10:0/16:0/28:0); TG(10:0/18:0/26:0); TG(10:0/20:0/24:0); TG(10:0/22:0/22:0); TG(12:0/12:0/30:0); TG(12:0/14:0/28:0); TG(12:0/15:0/27:0); TG(12:0/16:0/26:0); TG(12:0/18:0/24:0); TG(12:0/20:0/22:0); TG(14:0/14:0/26:0); TG(14:0/15:0/25:0); TG(14:0/16:0/24:0); TG(14:0/18:0/22:0); TG(14:0/20:0/20:0); TG(15:0/15:0/24:0); TG(16:0/16:0/22:0); TG(16:0/18:0/20:0); TG(10:0/15:0/30:0); TG(10:0/16:0/29:0); TG(10:0/18:0/27:0); TG(10:0/20:0/25:0); TG(12:0/14:0/29:0); TG(12:0/15:0/28:0); TG(12:0/16:0/27:0); TG(12:0/18:0/25:0); TG(14:0/14:0/27:0); TG(14:0/15:0/26:0); TG(14:0/16:0/25:0); TG(15:0/15:0/25:0); TG(15:0/16:0/24:0); TG(15:0/18:0/22:0); TG(15:0/20:0/20:0); TG(10:0/16:0/30:0); TG(10:0/18:0/28:0); TG(10:0/20:0/26:0); TG(10:0/22:0/24:0); TG(12:0/14:0/30:0); TG(12:0/15:0/29:0); TG(12:0/16:0/28:0); TG(12:0/18:0/26:0); TG(12:0/20:0/24:0); TG(12:0/22:0/22:0); TG(14:0/14:0/28:0); TG(14:0/15:0/27:0); TG(14:0/16:0/26:0); TG(14:0/18:0/24:0); TG(14:0/20:0/22:0); TG(15:0/15:0/26:0); TG(15:0/16:0/25:0); TG(16:0/16:0/24:0); TG(16:0/18:0/22:0); TG(16:0/20:0/20:0); TG(18:0/18:0/20:0); TG(10:0/18:0/29:0); TG(10:0/20:0/27:0); TG(10:0/22:0/25:0); TG(12:0/15:0/30:0); TG(12:0/16:0/29:0); TG(12:0/18:0/27:0); TG(12:0/20:0/25:0); TG(14:0/14:0/29:0); TG(14:0/15:0/28:0); TG(14:0/16:0/27:0); TG(14:0/18:0/25:0); TG(15:0/15:0/27:0); TG(15:0/16:0/26:0); TG(15:0/18:0/24:0); TG(15:0/20:0/22:0); TG(16:0/16:0/25:0)

Gene Ontology:
Process: metabolic process; primary metabolic process; lipid metabolic process

References:
PMID 1574929, PMID 8196765, PMID 10515935, PMID 14562095, PMID 14562106, PMID 14640980, PMID 15922657, PMID 15713625, PMID 15665377, PMID 17287358, PMID 17563356, PMID 18407956

Protein: Sterol esterase TGL1 (TGL1, YKL140W, UniProt P34163); also called Triglyceride lipase-cholesterol esterase 1 (part 2 of 2)